Porphyrans (cpd27905) in ModelSEED biochemistry

formula C25H39O23R2S, charge -1; SMILES *O[C@@H]1O[C@H]2CO[C@@H]([C@@H]1O)[C@@H]2O[C@@H]1O[C@H](CO)[C@H](O)[C@H](O[C@@H]2O[C@@H](COS(=O)(=O)[O-])[C@@H](O[C@@H]3O[C@H](COC)[C@H](O)[C@H](O*)[C@H]3O)[C@@H](O)[C@@H]2O)[C@H]1O

Synonyms: a porphyran

MetaCyc Porphyrans

Consumed in:
- Porphyrans <=> Sulfate + H+ + Porphyran-With-Anhydrogalactose-Residues (rxn17645, EC 2.5.1.5)
- H2O + Porphyrans <=> LS6-G + Neoagaro-oligosaccharides (rxn22888, EC 3.2.1.178)